Protein: Itpr1 (inositol 1,4,5-trisphosphate receptor 1)
Species: Mus musculus
Database: PhosphoSitePlus regulatory sites
Protein type: Channel, calcium; Channel, ligand-gated; Membrane protein, integral; Membrane protein, multi-pass
UniProt: P11881

Modified sites with a known effect (5):
- S421 phosphorylation: VMLKIGTsPLKEDKE | domain MIR | function: activity, induced | process: cell growth, induced | PMID 26259730; 36001172
- S436 phosphorylation: AFAIVPVsPAEVRDL | function: activity, induced; molecular association, regulation; activity, inhibited | note: enhance Ca2+ oscillations, enhance the sensitivity of IP3R1; inhibits binding to IP3 in vitro and IP3R1-mediated intracellular calcium release in vivo; reduces intracellular calcium release in response to anti-IgM stimulation | PMID 16925983; 16979595; 26259730
- T799 phosphorylation: RDPQEQVtPVKYARL | function: activity, induced | note: enhance Ca2+ oscillations, enhance the sensitivity of IP3R1 | PMID 26259730
- S1588 phosphorylation: RNAARRDsVLAASRD | function: activity, induced; phosphorylation | process: transcription, induced; signaling pathway regulation | note: induce calcineurin activation, CRTC2 dephosphorylation and activation IP3R1 and gluconeogenesis.; Ca(2+) mobilization | PMID 17257671; 22495310
- S1755 phosphorylation: RPSGRREsLTSFGNG | function: activity, induced; phosphorylation | process: cell growth, induced; apoptosis, inhibited; transcription, induced; signaling pathway regulation | PMID 17257671; 22495310; 34905386; 38509561
